Organism: Helicobacter pylori (strain DSM 105292 / G27)

Sub-pathway: isopentenyl diphosphate from 1-deoxy-D-xylulose 5-phosphate
Step 1 of 6: 1-deoxy-D-xylulose 5-phosphate reductoisomerase, gene dxr (HPG27_198), UniProt B5Z9Y5, EC 1.1.1.267
  1-deoxy-D-xylulose 5-phosphate + NADPH + H(+) => 2-C-methyl-D-erythritol 4-phosphate + NADP(+) [RHEA:13717]
  Cofactors: Mg(2+), Mn(2+)
  Evidence for the pathway: by sequence model
Step 2 of 6: Bifunctional enzyme IspD/IspF, gene ispDF (HPG27_409), UniProt B5Z6H4, EC 2.7.7.60, 4.6.1.12
  2-C-methyl-D-erythritol 4-phosphate + CTP + H(+) = 4-CDP-2-C-methyl-D-erythritol + diphosphate [RHEA:13429]
  4-CDP-2-C-methyl-D-erythritol 2-phosphate = 2-C-methyl-D-erythritol 2,4-cyclic diphosphate + CMP [RHEA:23864]
  Cofactors: a divalent metal cation
  Evidence for the pathway: by sequence model
Step 4 of 6: Bifunctional enzyme IspD/IspF, gene ispDF (HPG27_409), UniProt B5Z6H4, EC 2.7.7.60, 4.6.1.12
  2-C-methyl-D-erythritol 4-phosphate + CTP + H(+) = 4-CDP-2-C-methyl-D-erythritol + diphosphate [RHEA:13429]
  4-CDP-2-C-methyl-D-erythritol 2-phosphate = 2-C-methyl-D-erythritol 2,4-cyclic diphosphate + CMP [RHEA:23864]
  Cofactors: a divalent metal cation
  Evidence for the pathway: by sequence model
Step 5 of 6: 4-hydroxy-3-methylbut-2-en-1-yl diphosphate synthase (flavodoxin), gene ispG (HPG27_586), UniProt B5Z6Z7, EC 1.17.7.3
  (2E)-4-hydroxy-3-methylbut-2-enyl diphosphate + oxidized [flavodoxin] + H2O + 2 H(+) = 2-C-methyl-D-erythritol 2,4-cyclic diphosphate + reduced [flavodoxin] [RHEA:43604]
  Cofactors: [4Fe-4S] cluster
  Evidence for the pathway: by sequence model

Pathway: isopentenyl diphosphate biosynthesis via DXP pathway (isoprenoid biosynthesis) in Helicobacter pylori (strain DSM 105292 / G27).
